Urea degradation in Staphylococcus carnosus (strain TM300)

Class: Nitrogen metabolism

Sub-pathway: CO(2) and NH(3) from urea (urease route)
Step 1 of 1: Urease subunit gamma, gene ureA (Sca_1780), UniProt B9DLX8, EC 3.5.1.5
  urea + 2 H2O + H(+) = hydrogencarbonate + 2 NH4(+) [RHEA:20557]
  Location: Cytoplasm
  Evidence for the pathway: by sequence model
Step 1 of 1: Urease subunit beta, gene ureB (Sca_1781), UniProt B9DLX9, EC 3.5.1.5
  urea + 2 H2O + H(+) = hydrogencarbonate + 2 NH4(+) [RHEA:20557]
  Location: Cytoplasm
  Evidence for the pathway: by sequence model
Step 1 of 1: Urease subunit alpha, gene ureC (Sca_1782), UniProt B9DLY0, EC 3.5.1.5
  urea + 2 H2O + H(+) = hydrogencarbonate + 2 NH4(+) [RHEA:20557]
  Cofactors: Ni cation
  Location: Cytoplasm
  Evidence for the pathway: by sequence model
